Organism: Bacillus amyloliquefaciens FZB42
Source: RegPrecise 3
Regulator type: RNA regulatory element
Size: 1 genes in 1 operons
Method: comparative genomics reconstruction; positions are relative to the first gene's start codon

Regulated operons:
- trpS. Element: TGTGATTGCGATGAT... at -268 (score 120.8). Genes: trpS (RBAM_011420): Tryptophanyl-tRNA synthetase (EC 6.1.1.2).

Regulon: T-box(Trp) regulon
Biological process: Amino acid metabolism
Effector: Trp-tRNA
Regulator family: RF00230
Regulog: T-box(Trp) - Bacillales
